Organism: Agrobacterium fabrum (strain C58 / ATCC 33970) (Agrobacterium tumefaciens (strain C58))

Sub-pathway: NH(3) and pyruvate from D-alanine
Step 1 of 1: D-amino acid dehydrogenase, gene dadA (Atu3293), UniProt P58739, EC 1.4.99.-
  a D-alpha-amino acid + A + H2O = a 2-oxocarboxylate + AH2 + NH4(+) [RHEA:18125]
  Cofactors: FAD
  Function: Oxidative deamination of D-amino acids.

Pathway: D-alanine degradation (amino-acid degradation) in Agrobacterium fabrum (strain C58 / ATCC 33970) (Agrobacterium tumefaciens (strain C58)).
